MNXR201762: reaction in the MetaNetX namespace

Reaction: N-acetyl-L-aspartyl-L-glutamate [side 1] = N-acetyl-L-aspartyl-L-glutamate [side 2]
Mass and charge balanced. Transport between compartments.
Compounds:
- N-acetyl-L-aspartyl-L-glutamate (MNXM1371055; chebi:76931), C11H13N2O8, charge -3, SMILES CC(=O)N[C@@H](CC(=O)[O-])C(=O)N[C@@H](CCC(=O)[O-])C(=O)[O-]

The same reaction in each source database:
- Rhea 72599: N-acetyl-L-aspartyl-L-glutamate(out) = N-acetyl-L-aspartyl-L-glutamate(in)
